Pathway: dTTP biosynthesis
Organism: Mycobacterium marinum (strain ATCC BAA-535 / M)

Class: Pyrimidine metabolism

Member: Flavin-dependent thymidylate synthase, gene thyX (MMAR_1961), UniProt B2HKZ0, EC 2.1.1.148
  dUMP + (6R)-5,10-methylene-5,6,7,8-tetrahydrofolate + NADPH + H(+) = dTMP + (6S)-5,6,7,8-tetrahydrofolate + NADP(+) [RHEA:29043]
  Cofactors: FAD
  Evidence for the pathway: by sequence model
